SynGO synapse annotation of Jak2
GO-CAM causal activity model. Organism: Rattus norvegicus.
Rationale: Authors perform immunocytochemistry in primary hippocampal cultures and observed JAK immunoreactivity using confocal microscopy. This was found forming clusters decorating dendrites and in colocalization with dendritic spine protrusions labeled with an anti-MAP2 antibody and a subpopulation of clusters labeled with PSD-95. Biochemical subcellular fractionation revealed enrichment of JAK2 in the synaptosomal fraction.. Experimental description: Experiments have been done using rats: rat embryos were used for primary hippocampal cultures (Sprague-Dawley) and juvenile Wistar rats for preparation of hippocampal slices.
Gene products: Jak2

Annotated activities:
1. activity of Jak2 [cell fractionation, cell-based assay, confocal microscopy, immunodetection assay, qualitative western immunoblotting: PMID 22284190]
   occurs in: postsynapse (part of glutamatergic synapse (part of brain)) [PMID 22284190]